RAB30-DT (Homo sapiens): relations recorded in Comparative Toxicogenomics Database

RAB30-DT is affected by Lactic Acid [PMID 30851411]; perfluorooctane-1-sulfonic acid [PMID 27153767]; valproic acid [PMID 28001369].